Organism: Homo sapiens

Complexes listed under this subunit:
[this subunit] x8 [PDB; PDB:4r7d]

Subunit: A0A0M3KKW6